A novel computational model of the human ventricular action potential and Ca transient (CellML model, repository ModelEngineering/ExplorerSB)

Publication: PMID 19835882

This CellML model is part of a CellML 1.1 model, this segment contain the 'recovery' stimulus protocol. The units are consistent throughout and it runs in OpenCell to recreate the published results.
ABSTRACT: We have developed a detailed mathematical model for Ca handling and ionic currents in the human ventricular myocyte. Our aims were to: (1) simulate basic excitation-contraction coupling phenomena; (2) use realistic repolarizing K current densities; (3) reach steady-state. The model relies on the framework of the rabbit myocyte model previously developed by our group, with subsarcolemmal and junctional compartments where ion channels sense higher [Ca] vs. bulk cytosol. Ion channels and transporters have been modeled on the basis of the most recent experimental data from human ventricular myocytes. Rapidly and slowly inactivating components of I(to) have been formulated to differentiate between endocardial and epicardial myocytes. Transmural gradients of Ca handling proteins and Na pump were also simulated. The model has been validated against a wide set of experimental data including action potential duration (APD) adaptation and restitution, frequency-dependent increase in Ca transient peak and [Na](i). Interestingly, Na accumulation at fast heart rate is a major determinant of APD shortening, via outward shifts in Na pump and Na-Ca exchange currents. We investigated the effects of blocking K currents on APD and repolarization reserve: I(Ks) block does not affect the former and slightly reduces the latter; I(K1) blockade modestly increases APD and more strongly reduces repolarization reserve; I(Kr) blockers significantly prolong APD, an effect exacerbated as pacing frequency is decreased, in good agreement with experimental results in human myocytes. We conclude that this model provides a useful framework to explore excitation-contraction coupling mechanisms and repolarization abnormalities at the single myocyte level.
The original paper reference is cited below:
A novel computational model of the human ventricular action potential and Ca transient, Eleonora Grandi, Francesco S. Pasqualini, Donald M. Bers, 2010, Journal of Molecular and Cellular Cardiology, volume 48, 112-121. PubMed ID: 19835882

Component Protocol
  values: R_clamp = 0.02 uF per mS
  V_clamp = {-20 if rem(time, 10000) <= 1000 or rem(time + 9000 - t_delay, 10000) <= 1000; otherwise -80}
  I_app = (V_clamp - V_m) / R_clamp
  t_delay = {10 if time < 10000; 1 if 20000 <= time and time < 30000; 5 if 30000 <= time and time < 40000; otherwise 80}